Illustration of proposed mechanism underlying GNMT deficiency induced triglycerides accumulation and insulin resistance in the liver
Glycine N-methyltransferase deficiency in female mice impairs insulin signaling and promotes gluconeogenesis by modulating the PI3K/Akt pathway in the liver. Yi-Jen Liao, et al. J Biomed Sci. 2016;23:69. PMC5050923, F7

Illustration of proposed mechanism underlying GNMT deficiency induced triglycerides accumulation and insulin resistance in the liver. GNMT deficiency may enhance lipogenesis to cause hepatic triglycerides accumulation, thus impairing insulin signaling and gluconeogenesis, especially in female Gnmt−/− mice
